iECO26_1355: Transport, Outer Membrane
Organism: Escherichia coli O26:H11 str. 11368
47 reactions and 25 genes.

1. 1,4-alpha-D-glucan transport via diffusion (extracellular to periplasm) irreversible, EC 2.4.1.161
   1,4-alpha-D-glucan [extracellular space] → 1,4-alpha-D-glucan [periplasm]
   Genes: lamB
   MetaNetX MNXR94694

2. N-acetylneuraminate transport via diffusion (extracellular to periplasm)
   N-Acetylneuraminate [extracellular space] ⇌ N-Acetylneuraminate [periplasm]
   Genes: nanC or ompF or ompC
   Rhea 28994, 28993; MetaNetX MNXR95292

3. Adenosine transport via diffusion (extracellular to periplasm)
   Adenosine [extracellular space] ⇌ Adenosine [periplasm]
   Genes: tsx
   MetaNetX MNXR95460

4. Adenosylcobalimin transport via ton system (extermal)
   Adenosylcobalamin [extracellular space] + H+ [periplasm] → Adenosylcobalamin [periplasm] + H+ [cytosol]
   Genes: btuB and (tonB and exbD and exbB)
   MetaNetX MNXR95472

5. Aerobactin secretion (to extracellular)
   Aerobactin minus Fe3 [periplasm] + H+ [periplasm] → Aerobactin minus Fe3 [extracellular space] + H+ [cytosol]
   MetaNetX MNXR95929

6. Aerobactin transport via ton system (extracellular)
   Aerobactin [extracellular space] + H+ [periplasm] → Aerobactin [periplasm] + H+ [cytosol]
   MetaNetX MNXR95930

7. Cobinamide transport via ton system (extermal)
   Cobinamide [extracellular space] + H+ [periplasm] → Cobinamide [periplasm] + H+ [cytosol]
   Genes: btuB and (tonB and exbD and exbB)
   MetaNetX MNXR96468

8. Cob(1)alamin transport via ton system (extermal)
   Cob(I)alamin [extracellular space] + H+ [periplasm] → Cob(I)alamin [periplasm] + H+ [cytosol]
   Genes: btuB and (tonB and exbD and exbB)
   MetaNetX MNXR96472

9. Chloramphenicol transport via TolC system
   Chloramphenicol [periplasm] + H+ [periplasm] → Chloramphenicol [extracellular space] + H+ [cytosol]
   Genes: acrA and acrD and tolC
   MetaNetX MNXR96809

10. Coprogen transport via ton system (extracellular)
   Coprogen [extracellular space] + H+ [periplasm] → Coprogen [periplasm] + H+ [cytosol]
   Genes: fhuE and (tonB and exbD and exbB)
   MetaNetX MNXR96875

11. Deoxyadenosine transport via diffusion (extracellular to periplasm)
   Deoxyadenosine [extracellular space] ⇌ Deoxyadenosine [periplasm]
   Genes: tsx
   MetaNetX MNXR97081

12. Deoxycytidine transport via diffusion (extracellular to periplasm)
   Deoxycytidine [extracellular space] ⇌ Deoxycytidine [periplasm]
   Genes: tsx
   MetaNetX MNXR97208

13. Fatty acid (dodecanoate) transport via facilitated irreversible diffusion (extracellular to periplasm)
   Dodecanoate (n-C12:0) [extracellular space] → Dodecanoate (n-C12:0) [periplasm]
   Genes: fadL
   MetaNetX MNXR97211

14. Doxorubicin transport via TolC system
   Doxorubicin [periplasm] + H+ [periplasm] → Doxorubicin [extracellular space] + H+ [cytosol]
   Genes: acrA and acrD and tolC
   MetaNetX MNXR97761

15. Deoxyuridine transport via diffusion (extracellular to periplasm)
   Deoxyuridine [extracellular space] ⇌ Deoxyuridine [periplasm]
   Genes: tsx
   MetaNetX MNXR97819

16. Fe-enterobactin transport via ton system (extracellular)
   Fe-enterobactin [extracellular space] + H+ [periplasm] → Fe-enterobactin [periplasm] + H+ [cytosol]
   Genes: fepA and (tonB and exbD and exbB)
   MetaNetX MNXR99549

17. Ferroxamine transport via ton system (extracellular)
   Generic ferrioxamine-Fe-III [extracellular space] + H+ [periplasm] → Generic ferrioxamine-Fe-III [periplasm] + H+ [cytosol]
   Genes: fhuA and (tonB and exbD and exbB)
   MetaNetX MNXR143102

18. Ferric-dicitrate transport via ton system (extracellular)
   Fe(III)dicitrate [extracellular space] + H+ [periplasm] → Fe(III)dicitrate [periplasm] + H+ [cytosol]
   Genes: ECO26_5459 and (tonB and exbD and exbB)
   MetaNetX MNXR99509

19. Ferric 2,3-dihydroxybenzoylserine transport via ton system (extracellular)
   Ferric 2,3-dihydroxybenzoylserine [extracellular space] + H+ [periplasm] → Ferric 2,3-dihydroxybenzoylserine [periplasm] + H+ [cytosol]
   Genes: (fiu and (tonB and exbD and exbB)) or (cirA and (tonB and exbD and exbB))
   MetaNetX MNXR99512

20. Fe(III)hydroxamine transport via ton system (extracellular)
   Fe(III)hydroxamate [extracellular space] + H+ [periplasm] → Fe(III)hydroxamate [periplasm] + H+ [cytosol]
   Genes: fhuA and (tonB and exbD and exbB)
   MetaNetX MNXR99521

21. Ferrichrome transport via ton system (extracellular)
   Ferrichrome [extracellular space] + H+ [periplasm] → Ferrichrome [periplasm] + H+ [cytosol]
   Genes: fhuA and (tonB and exbD and exbB)
   MetaNetX MNXR99537

22. Fusidic acid transport via TolC system
   Fusidic acid [periplasm] + H+ [periplasm] → Fusidic acid [extracellular space] + H+ [cytosol]
   Genes: acrA and acrD and tolC
   MetaNetX MNXR99718

23. Copper transport out via proton antiport
   Cu+ [cytosol] + H+ [extracellular space] → Cu+ [extracellular space] + H+ [cytosol]
   Genes: cusC and cusF and cusB and cusA
   MetaNetX MNXR96953

24. Glucose transport via diffusion (extracellular to periplasm)
   D-Glucose [extracellular space] → D-Glucose [periplasm]
   Genes: lamB
   MetaNetX MNXR100188

25. Guanine transport via diffusion (extracellular to periplasm)
   Guanine [extracellular space] ⇌ Guanine [periplasm]
   Genes: tsx
   MetaNetX MNXR100465

26. Inosine transport via diffusion (extracellular to periplasm)
   Inosine [extracellular space] ⇌ Inosine [periplasm]
   Genes: tsx
   MetaNetX MNXR100849

27. Hexadecanoate transport via facilitated irreversible diffusion (extracellular to periplasm)
   Hexadecanoate (n-C16:0) [extracellular space] → Hexadecanoate (n-C16:0) [periplasm]
   Genes: fadL
   Rhea 45257, 45256; MetaNetX MNXR99101

28. Hexadecenoate transport via facilitated irreversible diffusion (extracellular to periplasm)
   Hexadecenoate (n-C16:1) [extracellular space] → Hexadecenoate (n-C16:1) [periplasm]
   Genes: fadL
   MetaNetX MNXR99102

29. Maltohexaose transport via diffusion (extracellular to periplasm) irreversible
   Maltohexaose [extracellular space] → Maltohexaose [periplasm]
   Genes: lamB
   MetaNetX MNXR101354

30. MaltopentaoseMaltotriose transport via diffusion (extracellular to periplasm) irreversible
   Maltopentaose [extracellular space] → Maltopentaose [periplasm]
   Genes: lamB
   MetaNetX MNXR101356

31. Maltotriose transport via diffusion (extracellular to periplasm) irreversible
   Maltotriose [extracellular space] → Maltotriose [periplasm]
   Genes: lamB
   MetaNetX MNXR101359

32. MaltotetraoseMaltotriose transport via diffusion (extracellular to periplasm) irreversible
   Maltotetraose [extracellular space] → Maltotetraose [periplasm]
   Genes: lamB
   MetaNetX MNXR101361

33. MaltoseMaltotriose transport via diffusion (extracellular to periplasm) irreversible
   Maltose [extracellular space] → Maltose [periplasm]
   Genes: lamB
   Rhea 33173, 33172; MetaNetX MNXR101364

34. Minocycline transport via TolC system
   H+ [periplasm] + Minocycline [periplasm] → H+ [cytosol] + Minocycline [extracellular space]
   Genes: acrA and acrD and tolC
   MetaNetX MNXR101583

35. Myo-inositol phosphate transport via diffusion (extracellular to periplasm)
   Myo-Inositol hexakisphosphate [extracellular space] → Myo-Inositol hexakisphosphate [periplasm]
   MetaNetX MNXR101585

36. Octadecanoate transport via facilitated irreversible diffusion (extracellular to periplasm)
   Octadecanoate (n-C18:0) [extracellular space] → Octadecanoate (n-C18:0) [periplasm]
   Genes: fadL
   Rhea 39807, 39808; MetaNetX MNXR99109

37. Octadecenoate (n-C18:1) transport via facilitated irreversible diffusion (extracellular to periplasm)
   Octadecenoate (n-C18:1) [extracellular space] → Octadecenoate (n-C18:1) [periplasm]
   Genes: fadL
   Rhea 33658, 33655; MetaNetX MNXR99110

38. Protoheme transport irreversible out via diffusion (periplasm to extracellular)
   Protoheme [periplasm] → Protoheme [extracellular space]
   MetaNetX MNXR102625

39. Tetradecanoate transport via facilitated irreversible diffusion (extracellular to periplasm)
   Tetradecanoate (n-C14:0) [extracellular space] → Tetradecanoate (n-C14:0) [periplasm]
   Genes: fadL
   MetaNetX MNXR99092

40. Tetradecenoate transport via facilitated irreversible diffusion (extracellular to periplasm)
   Tetradecenoate (n-C14:1) [extracellular space] → Tetradecenoate (n-C14:1) [periplasm]
   Genes: fadL
   MetaNetX MNXR99096

41. Tetracycline transport via TolC system
   H+ [periplasm] + Tetracycline [periplasm] → H+ [cytosol] + Tetracycline [extracellular space]
   Genes: acrA and acrD and tolC
   MetaNetX MNXR104977

42. Uridine transport via diffusion (extracellular to periplasm)
   Uridine [extracellular space] ⇌ Uridine [periplasm]
   Genes: tsx
   MetaNetX MNXR105165

43. 4-hydroxyphenylacetate transport via diffusion (extracellular to periplasm)
   4-Hydroxyphenylacetate [extracellular space] ⇌ 4-Hydroxyphenylacetate [periplasm]
   Genes: phoE or ompF or ompN or ompC
   MetaNetX MNXR95054

44. Novobiocin transport via diffusion (extracellular to periplasm)
   Novobiocin [extracellular space] ⇌ Novobiocin [periplasm]
   Genes: none (spontaneous)
   Rhea 35178, 35176; MetaNetX MNXR102008

45. Novobiocin transport via TolC system
   H+ [periplasm] + Novobiocin [periplasm] → H+ [cytosol] + Novobiocin [extracellular space]
   Genes: acrA and acrD and tolC
   MetaNetX MNXR102009

46. Rifampin transport via diffusion (extracellular to periplasm)
   Rifampin [extracellular space] ⇌ Rifampin [periplasm]
   Genes: none (spontaneous)
   Rhea 35234, 35231; MetaNetX MNXR104014

47. Rifampin transport via TolC system
   H+ [periplasm] + Rifampin [periplasm] → H+ [cytosol] + Rifampin [extracellular space]
   Genes: acrA and acrD and tolC
   MetaNetX MNXR104015